Organism: Saccharomyces cerevisiae S288C
Source: YHTP2008, clusters from affinity purification and mass spectrometry

Subunits:
1. GSP1
2. GSP2
3. MOG1
4. SRM1

Related known complex: Prp20 Complex

Complex: High-throughput cluster 107